deacetylcephalosporin C biosynthesis (MetaCyc pathway; reactions matched in BKMS-react)

1. penicillin N + 2-oxoglutarate + O2 = deacetoxycephalosporin C + succinate + CO2 + H2O
   enzyme: deacetoxycephalosporin-C synthase (EC 1.14.20.1)
   note: natural substrates
   ids: KEGG R05301; MetaCyc 1.14.20.1-RXN; SABIO-RK 4910; BRENDA BR40542
2. deacetoxycephalosporin C + 2-oxoglutarate + O2 = deacetylcephalosporin C + succinate + CO2
   enzyme: deacetoxycephalosporin-C synthase (EC 1.14.20.1); deacetoxycephalosporin-C hydroxylase (EC 1.14.11.26)
   note: natural substrates
   ids: KEGG R05229; MetaCyc 1.14.11.26-RXN; BRENDA BR48571
3. isopenicillin N = penicillin N
   enzyme: isopenicillin-N epimerase (EC 5.1.1.17)
   note: natural substrates
   ids: KEGG R04147; MetaCyc 5.1.1.17-RXN; BRENDA BR44345,BS323502
Gene names in square brackets are Swiss-Prot proteins with that EC number.